UDP-N-acetyl-alpha-D-glucosamine biosynthesis in Desulforamulus reducens (strain ATCC BAA-1160 / DSM 100696 / MI-1) (Desulfotomaculum reducens)

Class: Nucleotide-sugar biosynthesis

Sub-pathway: N-acetyl-alpha-D-glucosamine 1-phosphate from alpha-D-glucosamine 6-phosphate (route II)
Step 2 of 2: Bifunctional protein GlmU, gene glmU (Dred_0099), UniProt A4J0P6, EC 2.7.7.23, 2.3.1.157
  alpha-D-glucosamine 1-phosphate + acetyl-CoA = N-acetyl-alpha-D-glucosamine 1-phosphate + CoA + H(+) [RHEA:13725]
  N-acetyl-alpha-D-glucosamine 1-phosphate + UTP + H(+) = UDP-N-acetyl-alpha-D-glucosamine + diphosphate [RHEA:13509]
  Cofactors: Mg(2+)
  Location: Cytoplasm
  Evidence for the pathway: by sequence model

Sub-pathway: UDP-N-acetyl-alpha-D-glucosamine from N-acetyl-alpha-D-glucosamine 1-phosphate
Step 1 of 1: Bifunctional protein GlmU, gene glmU (Dred_0099), UniProt A4J0P6, EC 2.7.7.23, 2.3.1.157
  alpha-D-glucosamine 1-phosphate + acetyl-CoA = N-acetyl-alpha-D-glucosamine 1-phosphate + CoA + H(+) [RHEA:13725]
  N-acetyl-alpha-D-glucosamine 1-phosphate + UTP + H(+) = UDP-N-acetyl-alpha-D-glucosamine + diphosphate [RHEA:13509]
  Cofactors: Mg(2+)
  Location: Cytoplasm
  Evidence for the pathway: by sequence model
